Organism: Xylella fastidiosa (strain M12)

Sub-pathway: agmatine from L-arginine
Step 1 of 1: Biosynthetic arginine decarboxylase, gene speA (Xfasm12_0121), UniProt B0U1H6, EC 4.1.1.19
  L-arginine + H(+) = agmatine + CO2 [RHEA:17641]
  Cofactors: Mg(2+), pyridoxal 5'-phosphate
  Function: Catalyzes the biosynthesis of agmatine from arginine.
  Evidence for the pathway: by sequence model

Pathway: agmatine biosynthesis (amine and polyamine biosynthesis) in Xylella fastidiosa (strain M12).
